Relations of Homo sapiens SNORA6 in Comparative Toxicogenomics Database, through Pathway Commons

SNORA6 is affected by (-)-epigallocatechin 3-gallate [PMID 22079256]; 17beta-estradiol [PMID 31614463]; cisplatin [PMID 27392435]; potassium chromate [PMID 22079256]; versicolorin A [PMID 32106047].